Reaction: H(+) (MNXM1) + pyruvate (MNXM23) + NH4(+) (MNXM729302) + chloride (MNXM735978) = 3-chloro-L-alanine (MNXM733149) + H2O (WATER)
Mass and charge balanced.

The same reaction in each source database:
- KEGG: Cl- + Pyruvate + Ammonia <=> 3-Chloro-L-alanine + H2O
- SABIO-RK: Pyruvate + Cl- + NH3 = H2O + 3-Chloro-L-alanine
- ModelSEED: H2O + 3-Chloro-D-alanine = NH3 + Pyruvate + H+ + Cl-

Names: 3-chloro-L-alanine chloride-lyase (deaminating; pyruvate-forming); 3-chloro-D-alanine chloride-lyase (deaminating; pyruvate-forming); 3-chloro-D-alanine chloride-lyase (deaminating; R01031; pyruvate-forming); tryptophanase; cystathionine gamma-lyase; cysteine-S-conjugate beta-lyase; 3-chloro-D-alanine dehydrochlorinase
EC numbers: 4.1.99.1 (tryptophanase); 4.4.1.1 (cystathionine gamma-lyase); 4.4.1.13 (cysteine-S-conjugate beta-lyase); 4.5.1.2 (3-chloro-D-alanine dehydrochlorinase)
Source identifiers: KEGG R01032, SABIO-RK 1320, ModelSEED rxn05922
MetaNetX MNXR147142
